Spermidine/putrescine import ATP-binding protein PotA (potA, b1126, UniProt P69874)

Organism: Escherichia coli K-12 MG1655
EC: 7.6.2.11
Location: Cell inner membrane; Peripheral membrane protein
General function: Involved in nucleotide binding
Specific function: Part of the ABC transporter complex PotABCD involved in spermidine/putrescine import. Responsible for energy coupling to the transport system

Reactions:
ADP + Phosphate + 4 Hydrogen ion + Heme + Nickel(2+) + Iron chelate + Taurine + Molybdate + Magnesium + Fe3+ + Potassium + Polyamine + vitamin B12 + Sulfate + glycerol-3-phosphate + Phosphonate + D-Maltose <=> Adenosine triphosphate + 3 Hydrogen ion + Water (R00086; PMID 21988831)
Adenosine triphosphate + Water + polyamine(Out) => ADP + Inorganic phosphate + polyamine(In)

Metabolites:
Adenosine triphosphate; ADP; Hydrogen ion; Inorganic phosphate; Phosphate; Putrescine; Spermidine; Water

Gene Ontology:
Component: ATP-binding cassette (ABC) transporter complex; cell part; macromolecular complex; membrane; protein complex
Function: active transmembrane transporter activity; adenyl nucleotide binding; adenyl ribonucleotide binding; amine transmembrane transporter activity; ATP binding; ATPase activity; binding; catalytic activity; hydrolase activity; hydrolase activity, acting on acid anhydrides; hydrolase activity, acting on acid anhydrides, catalyzing transmembrane movement of substances; hydrolase activity, acting on acid anhydrides, in phosphorus-containing anhydrides; nucleoside binding; nucleoside-triphosphatase activity; nucleotide binding; polyamine transmembrane transporter activity; polyamine-transporting ATPase activity; purine nucleoside binding; pyrophosphatase activity; transmembrane transporter activity; transporter activity
Process: amine transport; establishment of localization; polyamine transport; transport

References:
PMID 9890949, PMID 9278503, PMID 1939142, PMID 16738553, PMID 7592703, PMID 2249996, PMID 11976340, PMID 8366082, PMID 8905232